Organism: Homo sapiens
EC: 2.7.11.1
General function: Involved in protein binding
Specific function: Required for the efficient recruitment of IRAK1 to the IL-1 receptor complex following IL-1 engagement, triggering intracellular signaling cascades leading to transcriptional up- regulation and mRNA stabilization. Phosphorylates IRAK1
Domains: Pkinase (PF00069)

## Associated metabolites
Magnesium

## Gene Ontology
Function: adenyl ribonucleotide binding; protein kinase activity; protein serine/threonine kinase activity; transferase activity, transferring phosphorus-containing groups; transferase activity; catalytic activity; binding; metal ion binding; cation binding; atp binding; magnesium ion binding; adenyl nucleotide binding; ion binding; protein binding; nucleoside binding; purine nucleoside binding; kinase activity
Process: metabolic process; regulation of biological process; cellular metabolic process; biological regulation; regulation of cellular process; phosphorylation; protein amino acid phosphorylation; phosphate metabolic process; phosphorus metabolic process; signal transduction

## References
PMID 14702039, PMID 15489334, PMID 19608861, PMID 18691976, PMID 10508479, PMID 17344846, PMID 11960013, PMID 12925671, PMID 15084582, PMID 12637671, PMID 16286016, PMID 16950813

Protein: Interleukin-1 receptor-associated kinase 4 (gene IRAK4, UniProt Q9NWZ3, HMDBP01466, locus 12q12); also called IRAK-4, Renal carcinoma antigen NY-REN-64